Text mining of the figure suggests these Homo sapiens genes: SPHK1, SPHK2, CERK
Text mining of the figure suggests these Mus musculus genes: Sphk1, Spt, Sphk2, Cerk

Caption: Simplified metabolic pathways of sphingolipids. Cer is de novo synthesized at the surface of the ER by condensation of serine and palmitoyl-CoA mediated by SPT, forming 3-KdhSph. 3-KdhSph is then reduced to dhSph by 3-KR. DhSph is the substrate of CerS, forming dhCer which is converted into Cer by DES1. Cer is transferred to the Golgi by CERT or vesicular trafficking and converted into SM by SMS or C1P by CerK. Cer is converted into GlcCer by GCSs and further metabolized into complex GSLs. Cer is also phosphorylated into C1P by C1PP. GSLs and SM in the Golgi are transferred to the plasma membrane by vesicular trafficking, where SM is converted into Cer by sSMase or nSMase. C1P is transferred to the plasma membrane by C1PTP. In the plasma membrane, Cer can be produced from SM via sSMase and converted into Sph by nCDase or C1P via C1PP. Sph can be metabolized into S1P by SphKs. SM in the plasma membrane enters into the recycling pathway in the acid compartment of the endolysosome, where aSMase and GCase produce Cer, which is hydrolyzed into Sph by aCDase. Once released into the cytosol, Sph is reused for Cer synthesis by CerS or phosphorylated by SphKs to yield S1P. S1P is hydrolyzed back into Sph via S1PP or degraded by S1PL into EA1P and HD. Abbreviations; aCDase; acid ceramidase, aSMase; acid sphingomyelinase, Cer; ceramide, CerK; Cer kinase, CerS; Cer synthase, CERT; ceramide transport protein, C1P; Cer-1-phosphate, C1PP; C1P phosphatase, C1PTP; C1P transfer protein, DES; dihydroceramide desaturase, dhCer; dihydroceramide, dhSph; dihydrosphingosine, EA1P; ethanolamine-1-phosphate, ER; endoplasmic reticulum, GCase; glycosidase, GCSs; glycosylceramide synthases, GlcCer; glucosylceramide, GSLs; glycosphingolipids, HD; hexadecenal, 3-KdhSph; 3-ketodihydrosphingosine, 3-KR; 3-KdhSph reductase, nSMase; neutral sphingomyelinase, SM; sphingomyelin, SMS; SM synthase, sSMase; secretaory SMase, Sph; sphingosine, SphK; sphingosine kinase, S1P; sphingosine-1-phosphate, S1PL; S1P lyase, S1PP; S1P phosphatase, SPT; serine palmitoyltransferase. Dashed arrows indicate transportation to the plasma membrane.
Paper: A Rheostat of Ceramide and Sphingosine-1-Phosphate as a Determinant of Oxidative Stress-Mediated Kidney Injury. Norishi Ueda. Int J Mol Sci. 2022 Apr;23(7):4010. PMC9000186, F1
Pathway figure: Rheostat of Ceramide and Sphingosine-1-Phosphate as a Determinant of Oxidative Stress-Mediated Kidney Injury
